EC 2.3.1.107: deacetylvindoline O-acetyltransferase (BRENDA)
Synonyms: 17-O-deacetylvindoline O-acetyltransferase, 17-O-deacetylvindoline-17-O-acetyltransferase, acetyl-CoA-17-O-deacetylvindoline 17-O-acetyltransferase, acetyl-CoA: 4-O-deacetylvindoline 4-O-acetyltransferase, acetylcoenzyme A-deacetylvindoline 4-O-acetyltransferase, acetylcoenzyme A:deacetylvindoline 4-O-acetyltransferase, acetylcoenzyme A:deacetylvindoline O-acetyltransferase, acetyltransferase, deacetylvindoline, DAT, deacetyl vindoline 4-O-acetyl transferase, deacetylvindoline acetyl CoA acetyltransferase, deacetylvindoline acetyl-CoA acetyl transferase, deacetylvindoline acetyltransferase, deacetylvindoline-4-O-acetyltransferase
KEGG pathways: Biosynthesis of secondary metabolites; Indole alkaloid biosynthesis
MetaCyc pathways: vindoline, vindorosine and vinblastine biosynthesis

Protein in Catharanthus roseus: studied in [Fahn 1985, Power 1990, De Luca 1987, Fahn 1990, De Luca 1985, Laflamme 2001, St-Pierre 1999, Hernandez-Dominguez 2004, Campos-Tamayo 2008, Magnotta 2007, Guirimand 2010, Ghasempour 2020]; DAT (Q9ZTK5) [St-Pierre 1998, Wang 2010, Pandey 2016, Pham 2019, Soltani 2020]; DAT (Q9ZTK5) (cultivars Nirmal, Prabal, and Dhawal, the mutants gsr-3 and gsr-6, and 1 horticultural variety Pacifica blush) [Dutta 2005]; cv. Dhawal [Shukla 2010]
Natural substrates and products in Catharanthus roseus: acetyl-CoA + 17-O-deacetylvindoline <=> CoA + vindoline (the enzyme catalyzes the final step in the biosynthesis of vindoline) [Fahn 1985]; acetyl-CoA + 17-O-deacetylvindoline -> CoA + vindoline (the enzyme catalyzes the final step in the biosynthesis of vindoline) [Power 1990, De Luca 1987, Fahn 1990, St-Pierre 1999, St-Pierre 1998]; acetyl-CoA + deacetylvindoline -> CoA + vindoline (last step in alkaloid vindoline biosynthesis, pathway overview) [Hernandez-Dominguez 2004]; acetyl-CoA + deacetylvindoline -> CoA + vindoline (last step in alkaloid vindoline biosynthesis, vindoline is reacted to vinblastine and vincristine, pathway overview) [Dutta 2005]; acetyl-CoA + deacetylvindoline -> CoA + vindoline [Shukla 2010, Guirimand 2010]
Substrates and products in Catharanthus roseus: acetyl-CoA + 17-O-deacetylvindoline <=> CoA + vindoline [Fahn 1985]; acetyl-CoA + 17-O-deacetylvindoline -> CoA + vindoline [Power 1990, De Luca 1987, Fahn 1990]; propionyl-CoA + 17-O-deacetylvindoline -> CoA + 17-O-deacetyl-17-O-propionylvindoline [De Luca 1985]; acetyl-CoA + deacetylvindoline -> CoA + vindoline [Hernandez-Dominguez 2004, Dutta 2005, Magnotta 2007]
Cofactors in Catharanthus roseus: acetyl-CoA [Hernandez-Dominguez 2004, Dutta 2005, Shukla 2010, Guirimand 2010]; CoA [Magnotta 2007]
Metals and ions in Catharanthus roseus: K+ (10 mM, activity is enhanced by 18%) [Fahn 1985]
Activators (+) in Catharanthus roseus: dithiothreitol (essential to maintain enzyme activity) [De Luca 1985]; jasmonate (enhances the vindoline accumulation in in vitro shoot cultures) [Hernandez-Dominguez 2004]; 16 h photoperiod treatment of shoot cultures followed by synchronized formation of new plantlets, peaks of activity at day 12, 20 and 28 after photoperiod treatment [Campos-Tamayo 2008]
Inhibitors (-) in Catharanthus roseus: CoA (0.037 mM, 50% inhibition) [Power 1990]; secologanin (0.5 mM, 25% inhibition) [Power 1990]; tabersonine (0.045 mM, 50% inhibition) [Power 1990]; tryptamine (0.5 mM, 28% inhibition) [Power 1990]; vindoline (0.5 mM, 40% inhibition) [Power 1990]; CoA (competitive) [Fahn 1990]; vindoline (no product inhibition up to 2 mM) [Fahn 1990]; phytoregulator [Campos-Tamayo 2008]; minovincinine-19-O-acetyltransferase (incubation of DAT with varying amounts of crude recombinant minovincinine-19-O-acetyltransferase (MAT) inhibits DAT activity in a dose dependent manner) [Magnotta 2007]
Ki in Catharanthus roseus: 0.008 mM for CoA [Fahn 1990]
KM in Catharanthus roseus: 0.0013 mM for deacetylvindoline [Power 1990]; 0.0065 mM for acetyl-CoA [Power 1990]; 0.005 mM for acetyl-CoA (in HEPES in in Tris-HCl buffer) [Fahn 1990]; 0.025 mM for acetyl-CoA (in potassium phosphate buffer) [Fahn 1990]; 0.0007 mM for vindoline [De Luca 1985]; 0.0054 mM for acetyl-CoA [De Luca 1985]; 0.0095 mM for acetyl-CoA [Laflamme 2001]; 0.03 mM for deacetylvindoline [Laflamme 2001]
Specific activity in Catharanthus roseus: 0.00012 µmol/min/mg (continuous light, day 0, 4 and 8) [Campos-Tamayo 2008]; 0.00012 µmol/min/mg (photoperiod, day 4) [Campos-Tamayo 2008]; 0.0003 µmol/min/mg (continuous light, day 28, 32 and 36) [Campos-Tamayo 2008]; 0.0003 µmol/min/mg (photoperiod, day 8) [Campos-Tamayo 2008]; 0.0006 µmol/min/mg (continuous light, day 24) [Campos-Tamayo 2008]; 0.0006 µmol/min/mg (photoperiod, day 0) [Campos-Tamayo 2008]; 0.0009 µmol/min/mg (photoperiod, day 16 and 24) [Campos-Tamayo 2008]; 0.0015 µmol/min/mg (photoperiod, day 12) [Campos-Tamayo 2008]; 0.0018 µmol/min/mg (photoperiod, day 32) [Campos-Tamayo 2008]; 0.002 µmol/min/mg (continuous light, day 16) [Campos-Tamayo 2008]; 0.002 µmol/min/mg (photoperiod, day 20 and 28) [Campos-Tamayo 2008]; 0.0024 µmol/min/mg (continuous light, day 12 and 20) [Campos-Tamayo 2008]; 0.0024 µmol/min/mg (photoperiod, day 36) [Campos-Tamayo 2008]
Function in Catharanthus roseus: physiological function (catalyses last step in vindoline biosynthesis) [Campos-Tamayo 2008]; physiological function (key enzyme for the terminal step of vindoline biosynthesis) [Wang 2010]; metabolism (acetyl-CoA: 4-O-deacetylvindoline 4-O-acetyltransferase catalyzes a late step of terpenoid indole alkaloid biosynthesis, and vindoline biosynthesis, pathway overview) [Shukla 2010]; metabolism (vindoline constitutes the main terpenoid indole alkaloid accumulated in leaves of Catharanthus roseus, spatial tabersonine-to-vindoline biosynthesis organization involving four enzymes for the six-step conversion, overview. Deacetylvindoline-4-O-acetyltransferase catalyzes teh last step of the pathway) [Guirimand 2010]; physiological function (inoculation with endophytes Curvularia sp. CATDLF5 and Choanephora infundibulifera CATDLF6 enhances vindoline content in leaves by 229-403%) [Pandey 2016]; physiological function key enzyme that catalyses the last reaction of vindoline biosynthesis to form vinblastine and vincristine [Pham 2019]
Expression in Catharanthus roseus: up-regulated (increased expression after treamtment of cell suspension with methyl-ester jasmonic acid) [Wang 2010]; up-regulated (Pythium aphanidermatum homogenate and methyl jasmonate upregulate DAT production in cell suspension cultures, elicitation to callus and shoot induce enzyme expression, overview) [Shukla 2010]; up-regulated (expression is upregulated in response to inoculation with endophytes, Curvularia sp. CATDLF5 and Choanephora infundibulifera CATDLF6) [Pandey 2016]; up-regulated (treatment with cold plasma upregulate the expressions of deacetylvindoline O-acetyltransferase gene by an average of 7.8 times) [Ghasempour 2020]; up-regulated (significant upregulation in salicylic acid treatment (foliar application of 0.01 and 0.1 mM salicylic acid). Upregulation can result in a higher production rate of vinblastine and vincristine alkaloids) [Soltani 2020]
Localisation in Catharanthus roseus: cytoplasm [De Luca 1987, Guirimand 2010]; GFP-tagged DAT is localized to the cytoplasm and the nucleus [Guirimand 2010]; nucleus [Guirimand 2010]
Source tissue in Catharanthus roseus: leaf (highest activity) [Fahn 1985]; not detectable in cell suspension culture [Fahn 1985]; leaf [Power 1990, De Luca 1987, Fahn 1990, St-Pierre 1998, Dutta 2005, Guirimand 2010, Pandey 2016, Soltani 2020]; leaf (activity is highest in the youngest leaves from the uppermost apical region. The second, third and fourth leaves from the top retain 70, 50, and 25%, respectively, of the former) [De Luca 1985]; flower bud (iodioblasts and laticifer of the bud) [Laflamme 2001]; idioblast (the enzyme is only expressed in specialized iodioblasts and laticifer cells within light exposed tissues like leaves and stems) [Laflamme 2001]; laticifer (the enzyme is only expressed in specialized iodioblasts and laticifer cells within light exposed tissues like leaves and stems) [Laflamme 2001]; leaf (the enzyme is only expressed in specialized idioblasts and laticifer cells within light exposed tissues like leaves and stems) [Laflamme 2001]; stem (the enzyme is only expressed in specialized iodioblasts and laticifer cells within light exposed tissues like leaves and stems) [Laflamme 2001]; idioblast (iodioblasts and laticifer of stem) [St-Pierre 1999]; laticifer [St-Pierre 1999]; leaf (idioblasts and laticifer of the leaf) [St-Pierre 1999]; stem [St-Pierre 1999]; cotyledon (of light-treated etiolated seedlings) [St-Pierre 1998]; shoot [Hernandez-Dominguez 2004, Campos-Tamayo 2008]; tissue culture (of shoots) [Hernandez-Dominguez 2004]; Dat gene expression profile analysis in cultivars Nirmal, Prabal, and Dhawal, the mutants gsr-3 and gsr-6, and 1 horticultural variety Pacifica blush, overview, not in root [Dutta 2005]; seedling [Dutta 2005]; hair root [Magnotta 2007]; cell suspension culture [Wang 2010, Shukla 2010]; callus [Shukla 2010]; leaf (mature) [Shukla 2010]; root [Shukla 2010]; shoot (only after induction by elicitors) [Shukla 2010]; seed [Ghasempour 2020]
Variants in Catharanthus roseus: DAT is overexpressed in Catharanthus roseus hairy root cultures: metabolite analysis using HPLC show that transgenic hairy root extracts have an altered alkaloid profile with respect to horhammericine accumulation. It is concluded that expression of DAT in hairy roots alters their monoterpenoid indole alkaloids profile. Evidence is provided that horhammericine accumulates via a DAT interaction with the root specific minovincinine-19-O-acetyltransferase (MAT) that inhibits the MAT mediated conversion of horhammericine into 19-O-acetyl-horhammericine [Magnotta 2007]; analysis of interaction of vindoline biosynthetic enzymes including DAT using yeast two-hybrid assays, overview. DAT does not interact with the other enzymes [Guirimand 2010]
Subunits in Catharanthus roseus: x * 20000 + x * 26000, SDS-PAGE [Fahn 1990]; x * 54000, SDS-PAGE [St-Pierre 1998]; the enzyme is no hetero- or homodimer [Guirimand 2010]
Molecular weight in Catharanthus roseus: 20000 Da (x * 20000 + x * 26000, SDS-PAGE) [Fahn 1990]; 26000 Da (x * 20000 + x * 26000, SDS-PAGE) [Fahn 1990]; 45000 Da (gel filtration) [De Luca 1985, St-Pierre 1998]; 54000 Da (x * 54000, SDS-PAGE) [St-Pierre 1998]
pH optimum in Catharanthus roseus: 7.5-9 [Power 1990]; 8-9 [De Luca 1985]
pH range in Catharanthus roseus: 5.5-11 (activity increases from pH 5.5 to 7 and decreases rapidly between pH 9 and 11) [Power 1990]; 6.5-9.5 (about 50% of maximal activity, pH 9.5: about 55% of maximal activity) [De Luca 1985]
Temperature optimum in Catharanthus roseus: 37 °C (assay at) [Magnotta 2007]
Storage in Catharanthus roseus: 4°C, stable for several months [De Luca 1985]
Cloning in Catharanthus roseus: enzyme is expressed as recombinant His-tagged protein in Escherichia coli [Laflamme 2001]; expression in Escherichia coli [St-Pierre 1998]; gene Dat, DNA sequence determination and analysis [Dutta 2005]; expressed in Escherichia coli and Catharanthus roseus [Magnotta 2007]; transformation to Agrobacterium tumefaciens [Wang 2010]; transient expression of N-terminally or C-terminally GFP-tagged DAT in Catharanthus roseus cells. Irrespective to the fusion orientation, DAT is localized to the cytoplasm and the nucleus, as highlighted by the perfect overlapping of the fluorescence signal of the fusion protein with the nucleocytoplasmic CFP marker [Guirimand 2010]; the CrDAT transgene is transferred into Catharanthus roseus by Agrobacterium-mediated transformation and generated transgenic periwinkle lines with an increase in vincristine accumulation. The Catharanthus roseus DAT gene is introduced into Catharanthus roseus plants and it ias confirmed that CrDAT is successfully transferred into the genome of periwinkle plants and efficiently translated to synthesise recombinant DAT protein Catharanthus roseus [Pham 2019]
Purification in Catharanthus roseus: partial [Laflamme 2001]
Application in Catharanthus roseus: medicine (production of therapeutically valuable terpenoid indole alkaloids) [Wang 2010]; agriculture (treatment with cold plasma upregulates the expressions of deacetylvindoline O-acetyltransferase gene by an average of 7.8 times. Plasma priming induces activities of phenylalanine ammonia-lyase, catalase (about twofold) and peroxidase (31%). The plasma-treated seedlings contain higher concentrations of alkaloids) [Ghasempour 2020]; drug development vincristine and vinblastine are secondary metabolites from Catharanthus roseus with very high pharmacological value that are used in treating cancer. However, these compounds are synthesised in Catharanthus roseus plants with very low content. The vincristine contents of four transgenic lines expressing the CrDAT gene are increased from 162.59% to 247.76% compared with the non-transgenic plants Catharanthus roseus [Pham 2019]
Names used in Catharanthus roseus: deacetylvindoline acetyl-CoA acetyl transferase [Hernandez-Dominguez 2004]; DAT [Dutta 2005, Campos-Tamayo 2008, Magnotta 2007, Wang 2010, Shukla 2010, Guirimand 2010, Pandey 2016, Soltani 2020]; deacetyl vindoline 4-O-acetyl transferase [Dutta 2005]; deacetylvindoline acetyl CoA acetyltransferase [Campos-Tamayo 2008]; deacetylvindoline-4-O-acetyltransferase [Magnotta 2007, Wang 2010, Guirimand 2010, Soltani 2020]; acetyl-CoA: 4-O-deacetylvindoline 4-O-acetyltransferase [Shukla 2010]

References:
[Fahn 1985] Fahn, W.; Gundlach, H.; Deus-Neumann, B.; Stöckigt, J. Late enzymes of vindoline biosynthesis, acetyl-CoA:17-O-deacetylvindoline 17-O-acetyltransferase (1985), Plant Cell Rep., 4, 333-336.
[Power 1990] Power, R.; Kurz, W.G.W.; de Luca, V. Purification and characterization of acetylcoenzyme A: deacetylvindoline 4-O-acetyltransferase from Catharanthus roseus (1990), Arch. Biochem. Biophys., 279, 370-376.
[De Luca 1987] De Luca, V.; Cutler, A.J. Subcellular localization of enzymes involved in indole alkaloid biosynthesis in Catharanthus roseus (1987), Plant Physiol., 85, 1009-1102.
[Fahn 1990] Fahn, W.; Stöckigt, J. Purification of acetyl-CoA:17-O-deacetylvindoline 17-O-acetyltransferase from Catharanthus roseus leaves (1990), Plant Cell Rep., 8, 613-616.
[De Luca 1985] De Luca, V.; Balsevich, J.; Kurz, W.G.W. Acetyl coenzyme A:deacetylvindoline O-acetyltransferase, a novel enzyme from Catharanthus (1985), J. Plant Physiol., 121, 417-428.
[Laflamme 2001] Laflamme, P.; St-Pierre, B.; De Luca, V. Molecular and biochemical analysis of a Madagascar periwinkle root-specific minovincinine-19-hydroxy-O-acetyltransferase (2001), Plant Physiol., 125, 189-198.
[St-Pierre 1999] St-Pierre, B.; Vazquez-Flota, F.A.; De Luca, V. Multicellular compartmentation of Catharanthus roseus alkaloid biosynthesis predicts intercellular translocation of a pathway intermediate (1999), Plant Cell, 11, 887-900.
[St-Pierre 1998] St-Pierre, B.; Laflamme, P.; Alarco, A.M.; De Luca, V. The terminal O-acetyltransferase involved in vindoline biosynthesis defines a new class of proteins responsible for coenzyme A-dependent acyl transfer (1998), Plant J., 14, 703-713.
[Hernandez-Dominguez 2004] Hernandez-Dominguez, E.; Campos-Tamayo, F.; Vazquez-Flota, F. Vindoline synthesis in in vitro shoot cultures of Catharanthus roseus (2004), Biotechnol. Lett., 26, 671-674.
[Dutta 2005] Dutta, A.; Batra, J.; Pandey-Rai, S.; Singh, D.; Kumar, S.; Sen, J. Expression of terpenoid indole alkaloid biosynthetic pathway genes corresponds to accumulation of related alkaloids in Catharanthus roseus (L.) G. Don (2005), Planta, 220, 376-383.
[Campos-Tamayo 2008] Campos-Tamayo, F.; Hernandez-Dominguez, E.; Vazquez-Flota, F. Vindoline formation in shoot cultures of Catharanthus roseus is synchronously activated with morphogenesis through the last biosynthetic step (2008), Ann. Bot., 102, 409-415.
[Magnotta 2007] Magnotta, M.; Murata, J.; Chen, J.; De Luca, V. Expression of deacetylvindoline-4-O-acetyltransferase in Catharanthus roseus hairy roots (2007), Phytochemistry, 68, 1922-1931.
[Wang 2010] Wang, Q.; Yuan, F.; Pan, Q.; Li, M.; Wang, G.; Zhao, J.; Tang, K. Isolation and functional analysis of the Catharanthus roseus deacetylvindoline-4-O-acetyltransferase gene promoter (2010), Plant Cell Rep., 29, 185-192.
[Shukla 2010] Shukla, A.K.; Shasany, A.K.; Verma, R.K.; Gupta, M.M.; Mathur, A.K.; Khanuja, S.P. Influence of cellular differentiation and elicitation on intermediate and late steps of terpenoid indole alkaloid biosynthesis in Catharanthus roseus (2010), Protoplasma, 242, 35-47.
[Guirimand 2010] Guirimand, G.; Guihur, A.; Poutrain, P.; Hericourt, F.; Mahroug, S.; St-Pierre, B.; Burlat, V.; Courdavault, V. Spatial organization of the vindoline biosynthetic pathway in Catharanthus roseus (2010), J. Plant Physiol., 168, 549-557.
[Pandey 2016] Pandey, S.S.; Singh, S.; Babu, C.S.; Shanker, K.; Srivastava, N.K.; Shukla, A.K.; Kalra, A. Fungal endophytes of Catharanthus roseus enhance vindoline content by modulating structural and regulatory genes related to terpenoid indole alkaloid biosynthesis (2016), Sci. Rep., 6, 26583 .
[Ghasempour 2020] Ghasempour, M.; Iranbakhsh, A.; Ebadi, M.; Oraghi Ardebili, Z. Seed priming with cold plasma improved seedling performance, secondary metabolism, and expression of deacetylvindoline O-acetyltransferase gene in Catharanthus roseus (2020), Contrib. Plasm. Phys., 60, e201900159 .
[Pham 2019] Pham, T.; Nguyen, T.; Bui, T.; Nguyen, H.; Nguyen, T.; Le, V.; Chu, H. Agrobacterium-mediated transformation of the CrDAT gene and selection of transgenic periwinkle lines with a high vincristine accumulation (2019), J. Hortic. Sci. Biotechnol., 94, 591-598 .
[Soltani 2020] Soltani, N.; Nazarian-Firouzabadi, F.; Shafeinia, A.; Sadr, A.S.; Shirali, M. The expression of terpenoid indole alkaloid (TIAs) pathway genes in Catharanthus roseus in response to salicylic acid treatment (2020), Mol. Biol. Rep., 47, 7009-7016 .